Causal activity model. Organism: Saccharomyces cerevisiae S288C.

1. mRNA binding, enabled by MSC6 [high throughput direct assay: PMID 23222640]
   part of: mitochondrial translational initiation [PMID 30767393]

Gene products: MSC6

Model: Msc6p is required for mitochondrial translation initiation